Notch1(N-TM)-Notch1(N-EC) heterodimer complex
Organism: Mus musculus
Source: CORUM 5.0

Subunits:
1. Notch1